ECPAS (KIAA0368)
Signalling relations curated in SPIKE. Organism: Homo sapiens.

- Interacts with: IKBKG [PMID 14743216]; PTP4A3 (Y2H) [PMID 17145710, 17353931]; ARF6 (IP) [PMID 17353931]